Flutamide
Oryzias latipes, Comparative Toxicogenomics Database, MeSH D005485

Flutamide results in decreased expression of mRNA:
- CYP11B, CYP19B, ESR2, GNRH-R2, HSD3B1, HSD3B2 (PMID 24992288)

Effects on cell and tissue processes:
- Flutamide affects blood circulation, in Embryonic Structures, Blood (PMID 24992288)
- Flutamide affects blood coagulation, in Embryonic Structures, Blood (PMID 24992288)
